# O157-antigen biosynthesis glycosyltransferase
KEGG ortholog K23131
Symbol: wbdO

Pathways
- O-Antigen repeat unit biosynthesis (map00542)

Functional classification
- KEGG Orthology (KO) > Brite Hierarchies > Protein families: metabolism > Lipopolysaccharide biosynthesis proteins
- Lipopolysaccharide biosynthesis proteins > O-antigen repeat unit

Cross-references
- COG: COG0463
- CAZy: GT2

References
- Wang L and Reeves PR. Organization of Escherichia coli O157 O antigen gene cluster and identification of its specific genes. Infect Immun 66:3545-51 (1998) PMID:9673232
